Organism: Bos taurus
Type: enzyme
General function: Involved in calcium ion binding
Specific function: May play a role in macrophage activation and function.

## Associated metabolites
Calcium

Protein: Allograft inflammatory factor 1 (gene AIF1, UniProt Q9BDK2, BMDBP02762)